Kinetic measurements of one enzymatic reaction
Pseudomonas aeruginosa: formimidoylglutamate deiminase (EC 3.5.3.13), hutF (Q9HU77). Source: Mechanistic Characterization of N-Formimino-l-glutamate Iminohydrolase from Pseudomonas aeruginosa (PMID 17128965).
  forward direction; cofactor Zn2+; rate law Michaelis-Menten; recombinant; pH 8, 30 °C; kcat 13.2 ± 0.4 s^-1, concentration(unknown compound) 2e-08 M, Km(N-Formimino-L-glutamate) 0.00022 ± 3e-05 M, kcat/Km(N-Formimino-L-glutamate) 6e+04 ± 1000 M^-1 s^-1
  forward direction; cofactor Ni2+; rate law Michaelis-Menten; recombinant; pH 8, 30 °C; Km(N-Formimino-L-glutamate) 0.0027 ± 0.0001 M, concentration(unknown compound) 2e-08 M, kcat 21.3 ± 0.3 s^-1, kcat/Km(N-Formimino-L-glutamate) 8000 ± 300 M^-1 s^-1
  forward direction; cofactor Cd2+; rate law Michaelis-Menten; recombinant; pH 8, 30 °C; kcat/Km(N-Formimino-L-glutamate) 1.5e+04 ± 2000 M^-1 s^-1, kcat 31 ± 0.1 s^-1, Km(N-Formimino-L-glutamate) 0.0021 ± 0.0003 M, concentration(unknown compound) 2e-08 M
  forward direction; cofactor Cu2+; rate law Michaelis-Menten; recombinant; pH 8, 30 °C; kcat/Km(N-Formimino-L-glutamate) 7300 ± 400 M^-1 s^-1, concentration(unknown compound) 2e-08 M, kcat 8.5 ± 0.1 s^-1, Km(N-Formimino-L-glutamate) 0.0012 ± 0.0001 M
  forward direction; cofactor Zn2+
  forward direction; cofactor Zn2+; rate law pH dependence; recombinant; pH 6.1, 30 °C; kcat 13.2 ± 0.4 s^-1, pH 6.1 to 9.5, pKa 8.2 ± 0.2, concentration(unknown compound) 2e-08 M, pKa 7.1 ± 0.2
  forward direction; cofactor Ni2+; rate law pH dependence; recombinant; pH 6.1, 30 °C; pKa 7.2 ± 0.1, pH 6.1 to 9.5, kcat 21.3 ± 0.3 s^-1, concentration(unknown compound) 2e-08 M, pKa 8.7 ± 0.1
  forward direction; cofactor Cd2+; rate law pH dependence; recombinant; pH 6.1, 30 °C; pKa 7.8 ± 0.1, kcat 31 ± 0.1 s^-1, pKa 7.8 ± 0.1, pH 6.1 to 9.5, concentration(unknown compound) 2e-08 M
  forward direction; cofactor Cu2+; rate law pH dependence; recombinant; pH 6.1, 30 °C; concentration(unknown compound) 2e-08 M, pKa 8.8 ± 0.2, pH 6.1 to 9.5, pKa 7 ± 0.1, kcat 8.5 ± 0.1 s^-1
  forward direction; cofactor Ni2+
  forward direction; cofactor Cd2+
  forward direction; cofactor Cu2+

Reaction: H2O + N-Formimino-L-glutamate <-> NH3 + N-Formyl-L-glutamate (SABIO-RK)